Galactosidase, alpha (gene GLA, UniProt Q53Y83, HMDBP11529); also called SubName: Galactosidase, alpha, isoform CRA_a, SubName: cDNA FLJ76285, highly similar to Homo sapiens galactosidase, alpha (GLA), mRNA

Organism: Homo sapiens
Type: enzyme
Location: Cytoplasmic
General function: Involved in catalytic activity
Domains: Melibiase (PF02065)

Associated metabolites
1,2-Dioctadecanoyl-3-(galactosyl-B-1-6-galactosyl-B-1)-glycerol

Gene Ontology
Function: hydrolase activity, hydrolyzing o-glycosyl compounds; hydrolase activity, acting on glycosyl bonds; ion binding; hydrolase activity; catalytic activity; binding; cation binding
Process: carbohydrate metabolic process; primary metabolic process; metabolic process